AspB, Cytochrome P450 (MITE MITE0000307; uniprot A0ACD6BAV5)

Cofactors: Fe
Cytochrome P450 catalyzed C-C bond formation

Reaction 1: biaryl bond formation, oxidation. tryptophan dimerization by C-C coupling
  O=C1NC(Cc2c[nH]c3ccccc23)C(=O)N2CCCC12 => O=C1NC(Cc2c[nH]c3cc(-n4cc(CC5NC(=O)C6CCCN6C5=O)c5ccccc54)ccc23)C(=O)N2CCCC12 (tryptophan dimerization by C-C coupling) [intermediate]
  reaction SMARTS: [#6:1]1:[#6:19]:[#6:18]2:[#6:4](:[#7:5]:[#6:6]:[#6:7]:2-[#6:8]-[#6:21]2-[#6:16](=[#8:17])-[#7:15]3-[#6:20](-[#6:12]-[#6:13]-[#6:14]-3)-[#6:10](=[#8:11])-[#7:9]-2):[#6:3]:[#6:2]:1>>[#6:1]1:[#6:19]:[#6:18]2:[#6:4](:[#7:5](-[#6:2]3:[#6:3]:[#6:4]4:[#6:18](:[#6:19]:[#6:1]:3):[#6:7](-[#6:8]-[#6:21]3-[#6:16](=[#8:17])-[#7:15]5-[#6:20](-[#6:12]-[#6:13]-[#6:14]-5)-[#6:10](=[#8:11])-[#7:9]-3):[#6:6]:[#7:5]:4):[#6:6]:[#6:7]:2-[#6:8]-[#6:21]2-[#6:16](=[#8:17])-[#7:15]3-[#6:20](-[#6:12]-[#6:13]-[#6:14]-3)-[#6:10](=[#8:11])-[#7:9]-2):[#6:3]:[#6:2]:1
  evidence: Heterologous expression, Inference from genomic data and chemical structure, In vitro assay; doi:10.1021/acs.orglett.9b02666

References: doi:10.1021/acs.orglett.9b02666